A drug

## Properties
  Formula: C13H20N2O2
  Exact mass: 236.1525
  Mol weight: 236.31

## Efficacy
  Antitussive

The drug described above: Dropropizine (INN/BAN)
KEGG drug D07393
Also called: Catabex (TN)

## Classification
  Anatomical Therapeutic Chemical (ATC) classification > R RESPIRATORY SYSTEM > R05 COUGH AND COLD PREPARATIONS > R05D COUGH SUPPRESSANTS, EXCL. COMBINATIONS WITH EXPECTORANTS > R05DB Other cough suppressants > R05DB19 Dropropizine

## Comment
  Phenylpiperazine derivative
  ATC code: R05DB19

## Cross-references
  CAS: 17692-31-8
  PubChem: 51091729
  LigandBox: D07393
  J-GLOBAL: J10.152D
